AGL20, MADS-box protein SOC1 (Arabidopsis thaliana)
===================================================

Lipid-related gene in the LIPID MAPS Proteome Database (LMP010592). Gene ID 819174. UniProt O64645.

Synonyms: AGAMOUS-like 20; AGL20; ATSOC1; F17K2.19; MADS-BOX PROTEIN AGL20; SOC1; SUPPRESSOR OF OVEREXPRESSION OF CO 1
Alternate names: MADS-box protein SOC1
Summary: Controls flowering and is required for CO to promote flowering. It acts downstream of FT. Overexpression of (SOC1) AGL20 suppresses not only the late flowering of plants that have functional FRI and FLC alleles but also the delayed phase transitions during the vegetative stages of development. AGL20/SOC1 acts with AGL24 to promote flowering and inflorescence meristem identity.AGL20 upregulates expression of AGL24 in response to GA.
Disruption Phenotype: Plants are late-flowering. {ECO:0000269 PubMed:11123798}.
Function: Transcription activator active in flowering time control. May integrate signals from the photoperiod, vernalization and autonomous floral induction pathways. Can modulate class B and C homeotic genes expression. When associated with AGL24, mediates effect of gibberellins on flowering under short-day conditions, and regulates the expression of LEAFY (LFY), which links floral induction and floral development. {ECO:0000269 PubMed:10995392, ECO:0000269 PubMed:18339670, ECO:0000269 PubMed:18466303, ECO:0000269 PubMed:19656343}.
Induction: Up-regulated by gibberellins, vernalization and under long-day conditions. Gradual increase during vegetative growth. Induced by AGL24 at the shoot apex at the floral transitional stage. Repressed by SVP during the early stages of flower development. Inhibited by AP1 in emerging floral meristems. {ECO:0000269 PubMed:17428825, ECO:0000269 PubMed:18339670, ECO:0000269 PubMed:19656343}.
Similarity: Contains 1 K-box domain. {ECO:0000255 PROSITE- ProRule:PRU00629}.
Similarity: Contains 1 MADS-box domain. {ECO:0000255 PROSITE- ProRule:PRU00251}.
Subcellular Location: Nucleus {ECO:0000255 PROSITE- ProRule:PRU00251, ECO:0000269 PubMed:18466303}. Cytoplasm {ECO:0000269 PubMed:18466303}. Note=Translocation from the cytoplasm to the nucleus in the presence of AGL24.
Subunit: Forms a heterodimer with AGL24 through MADS-box domain. Interacts with AGL15, AGL16 and AGL19. {ECO:0000269 PubMed:15805477, ECO:0000269 PubMed:18466303}.
Tissue Specificity: Widely expressed. Not found in the apical meristem of short-day grown plants in vegetative stage.
GO function: DNA binding (IEA); sequence-specific DNA binding transcription factor activity (ISS); transcription factor binding (IPI)
GO process: flower development (TAS); maintenance of inflorescence meristem identity (IGI); positive regulation of flower development (IMP); positive regulation of transcription, DNA-templated (IEP); protein import into nucleus, translocation (IDA); response to cold (IEP); response to gibberellin (IEP); transcription, DNA-templated (IEA)
GO component: cytoplasm (IDA); nucleus (IDA)
Domains: Transcription factor, K-box; Transcription factor, MADS-box